(3R)-((2,3-dihydro-5-methyl-3-((4-morpholinyl)methyl)pyrrolo-(1,2,3-de)-1,4-benzoxazin-6-yl)(1-naphthalenyl))methanone (part 1 of 2)
Homo sapiens, Comparative Toxicogenomics Database, MeSH C070417

(3R)-((2,3-dihydro-5-methyl-3-((4-morpholinyl)methyl)pyrrolo-(1,2,3-de)-1,4-benzoxazin-6-yl)(1-naphthalenyl))methanone results in decreased expression of protein:
- APAF1, BECN1, PARP1, RIPK1, XIAP (PMID 30776504)
- ENO2, TUBB3 (PMID 27324222)
- ACTA2 (PMID 31991773)
- MMP2 (PMID 29883990)
- SDC1 (PMID 27082728)

(3R)-((2,3-dihydro-5-methyl-3-((4-morpholinyl)methyl)pyrrolo-(1,2,3-de)-1,4-benzoxazin-6-yl)(1-naphthalenyl))methanone results in increased phosphorylation of protein:
- AKT1, EGFR, MAPK1, MAPK3, MAPK8, MAPK9 (PMID 20619260)

(3R)-((2,3-dihydro-5-methyl-3-((4-morpholinyl)methyl)pyrrolo-(1,2,3-de)-1,4-benzoxazin-6-yl)(1-naphthalenyl))methanone results in increased activity of protein:
- CNR1, CNR2 (PMID 29883990)
- MAPK1, MAPK3 (PMID 8526880)
- CASP9 (PMID 28495606)

(3R)-((2,3-dihydro-5-methyl-3-((4-morpholinyl)methyl)pyrrolo-(1,2,3-de)-1,4-benzoxazin-6-yl)(1-naphthalenyl))methanone results in increased expression of protein:
- CNR1, CNR2 (PMID 39251147)
- CTSD, TP53 (PMID 30776504)
- TRIB3 (PMID 16818650)

(3R)-((2,3-dihydro-5-methyl-3-((4-morpholinyl)methyl)pyrrolo-(1,2,3-de)-1,4-benzoxazin-6-yl)(1-naphthalenyl))methanone results in decreased activity of protein:
- MMP2, MMP9 (PMID 30776504)
- ADAMTS4 (PMID 27082728)

(3R)-((2,3-dihydro-5-methyl-3-((4-morpholinyl)methyl)pyrrolo-(1,2,3-de)-1,4-benzoxazin-6-yl)(1-naphthalenyl))methanone results in decreased cleavage of protein:
- CASP3, CASP7, CASP8 (PMID 30776504)

(3R)-((2,3-dihydro-5-methyl-3-((4-morpholinyl)methyl)pyrrolo-(1,2,3-de)-1,4-benzoxazin-6-yl)(1-naphthalenyl))methanone binds to protein:
- CNR1 (PMID 16157695)
- CNR2 (PMID 10688601)

(3R)-((2,3-dihydro-5-methyl-3-((4-morpholinyl)methyl)pyrrolo-(1,2,3-de)-1,4-benzoxazin-6-yl)(1-naphthalenyl))methanone affects the activity of protein:
- ABCG2 (PMID 30083819)

(3R)-((2,3-dihydro-5-methyl-3-((4-morpholinyl)methyl)pyrrolo-(1,2,3-de)-1,4-benzoxazin-6-yl)(1-naphthalenyl))methanone results in increased activity of:
- CNR1 (PMID 10871313)

(3R)-((2,3-dihydro-5-methyl-3-((4-morpholinyl)methyl)pyrrolo-(1,2,3-de)-1,4-benzoxazin-6-yl)(1-naphthalenyl))methanone results in increased degradation of protein:
- CNR1 (PMID 27305347)

(3R)-((2,3-dihydro-5-methyl-3-((4-morpholinyl)methyl)pyrrolo-(1,2,3-de)-1,4-benzoxazin-6-yl)(1-naphthalenyl))methanone results in increased expression of mRNA:
- DDIT3 (PMID 30502353)

(3R)-((2,3-dihydro-5-methyl-3-((4-morpholinyl)methyl)pyrrolo-(1,2,3-de)-1,4-benzoxazin-6-yl)(1-naphthalenyl))methanone results in decreased expression of mRNA:
- SDC1 (PMID 27082728)

Interactions in context:
- (3R)-((2,3-dihydro-5-methyl-3-((4-morpholinyl)methyl)pyrrolo-(1,2,3-de)-1,4-benzoxazin-6-yl)(1-naphthalenyl))methanone inhibits the reaction [IL6 protein results in decreased phosphorylation of ACACA protein] (PMID 27324222)
- (3R)-((2,3-dihydro-5-methyl-3-((4-morpholinyl)methyl)pyrrolo-(1,2,3-de)-1,4-benzoxazin-6-yl)(1-naphthalenyl))methanone inhibits the reaction [TGFB1 protein results in increased expression of ACTA2 protein] (PMID 31991773)
- JTE 907 inhibits the reaction [(3R)-((2,3-dihydro-5-methyl-3-((4-morpholinyl)methyl)pyrrolo-(1,2,3-de)-1,4-benzoxazin-6-yl)(1-naphthalenyl))methanone analog results in decreased expression of ACTA2 protein] (PMID 31991773)
- (3R)-((2,3-dihydro-5-methyl-3-((4-morpholinyl)methyl)pyrrolo-(1,2,3-de)-1,4-benzoxazin-6-yl)(1-naphthalenyl))methanone inhibits the reaction [IL1B protein results in increased activity of ADAMTS4 protein] (PMID 27082728)
- JTE 907 inhibits the reaction [(3R)-((2,3-dihydro-5-methyl-3-((4-morpholinyl)methyl)pyrrolo-(1,2,3-de)-1,4-benzoxazin-6-yl)(1-naphthalenyl))methanone inhibits the reaction [IL1B protein results in increased activity of ADAMTS4 protein]] (PMID 27082728)
- JTE 907 inhibits the reaction [(3R)-((2,3-dihydro-5-methyl-3-((4-morpholinyl)methyl)pyrrolo-(1,2,3-de)-1,4-benzoxazin-6-yl)(1-naphthalenyl))methanone results in decreased activity of ADAMTS4 protein] (PMID 27082728)
- JTE 907 promotes the reaction [SDC1 protein inhibits the reaction [(3R)-((2,3-dihydro-5-methyl-3-((4-morpholinyl)methyl)pyrrolo-(1,2,3-de)-1,4-benzoxazin-6-yl)(1-naphthalenyl))methanone inhibits the reaction [IL1B protein results in increased activity of ADAMTS4 protein]]] (PMID 27082728)
- JTE 907 promotes the reaction [SDC1 protein inhibits the reaction [(3R)-((2,3-dihydro-5-methyl-3-((4-morpholinyl)methyl)pyrrolo-(1,2,3-de)-1,4-benzoxazin-6-yl)(1-naphthalenyl))methanone results in decreased activity of ADAMTS4 protein]] (PMID 27082728)
- SDC1 protein inhibits the reaction [(3R)-((2,3-dihydro-5-methyl-3-((4-morpholinyl)methyl)pyrrolo-(1,2,3-de)-1,4-benzoxazin-6-yl)(1-naphthalenyl))methanone inhibits the reaction [IL1B protein results in increased activity of ADAMTS4 protein]] (PMID 27082728)
- SDC1 protein inhibits the reaction [(3R)-((2,3-dihydro-5-methyl-3-((4-morpholinyl)methyl)pyrrolo-(1,2,3-de)-1,4-benzoxazin-6-yl)(1-naphthalenyl))methanone results in decreased activity of ADAMTS4 protein] (PMID 27082728)
- (3R)-((2,3-dihydro-5-methyl-3-((4-morpholinyl)methyl)pyrrolo-(1,2,3-de)-1,4-benzoxazin-6-yl)(1-naphthalenyl))methanone affects the reaction [CNR1 protein affects the localization of ARRB1 protein] (PMID 31024316)
- (3R)-((2,3-dihydro-5-methyl-3-((4-morpholinyl)methyl)pyrrolo-(1,2,3-de)-1,4-benzoxazin-6-yl)(1-naphthalenyl))methanone promotes the reaction [CNR2 protein affects the localization of ARRB1 protein] (PMID 31024316)
- GRK2 protein affects the reaction [(3R)-((2,3-dihydro-5-methyl-3-((4-morpholinyl)methyl)pyrrolo-(1,2,3-de)-1,4-benzoxazin-6-yl)(1-naphthalenyl))methanone promotes the reaction [CNR2 protein affects the localization of ARRB1 protein]] (PMID 31024316)
- [(3R)-((2,3-dihydro-5-methyl-3-((4-morpholinyl)methyl)pyrrolo-(1,2,3-de)-1,4-benzoxazin-6-yl)(1-naphthalenyl))methanone co-treated with CNR2 protein] affects the localization of ARRB2 protein (PMID 31901889)
- (3R)-((2,3-dihydro-5-methyl-3-((4-morpholinyl)methyl)pyrrolo-(1,2,3-de)-1,4-benzoxazin-6-yl)(1-naphthalenyl))methanone promotes the reaction [CNR1 protein affects the localization of ARRB2 protein] (PMID 31024316)
- (3R)-((2,3-dihydro-5-methyl-3-((4-morpholinyl)methyl)pyrrolo-(1,2,3-de)-1,4-benzoxazin-6-yl)(1-naphthalenyl))methanone promotes the reaction [CNR2 protein affects the localization of ARRB2 protein] (PMID 31024316)
- AM 281 inhibits the reaction [(3R)-((2,3-dihydro-5-methyl-3-((4-morpholinyl)methyl)pyrrolo-(1,2,3-de)-1,4-benzoxazin-6-yl)(1-naphthalenyl))methanone results in increased activity of CASP9 protein] (PMID 28495606)
- (3R)-((2,3-dihydro-5-methyl-3-((4-morpholinyl)methyl)pyrrolo-(1,2,3-de)-1,4-benzoxazin-6-yl)(1-naphthalenyl))methanone binds to and results in increased activity of CNR1 protein (PMID 16438957)
- (3R)-((2,3-dihydro-5-methyl-3-((4-morpholinyl)methyl)pyrrolo-(1,2,3-de)-1,4-benzoxazin-6-yl)(1-naphthalenyl))methanone inhibits the reaction [3-(2-hydroxy-4-(1,1-dimethylheptyl)phenyl)-4-(3-hydroxypropyl)cyclohexanol binds to CNR1 protein] (PMID 22971837)
- CNR1 affects the reaction [(3R)-((2,3-dihydro-5-methyl-3-((4-morpholinyl)methyl)pyrrolo-(1,2,3-de)-1,4-benzoxazin-6-yl)(1-naphthalenyl))methanone results in increased activity of MAPK1 protein] (PMID 8526880)
- CNR1 affects the reaction [(3R)-((2,3-dihydro-5-methyl-3-((4-morpholinyl)methyl)pyrrolo-(1,2,3-de)-1,4-benzoxazin-6-yl)(1-naphthalenyl))methanone results in increased activity of MAPK3 protein] (PMID 8526880)
- Pertussis Toxin inhibits the reaction [(3R)-((2,3-dihydro-5-methyl-3-((4-morpholinyl)methyl)pyrrolo-(1,2,3-de)-1,4-benzoxazin-6-yl)(1-naphthalenyl))methanone results in increased activity of CNR1] (PMID 10871313)
- Rimonabant inhibits the reaction [(3R)-((2,3-dihydro-5-methyl-3-((4-morpholinyl)methyl)pyrrolo-(1,2,3-de)-1,4-benzoxazin-6-yl)(1-naphthalenyl))methanone results in increased activity of CNR1] (PMID 10871313)
- (3R)-((2,3-dihydro-5-methyl-3-((4-morpholinyl)methyl)pyrrolo-(1,2,3-de)-1,4-benzoxazin-6-yl)(1-naphthalenyl))methanone binds to and results in increased activity of CNR2 protein (PMID 27194477, 29906493)
- (3R)-((2,3-dihydro-5-methyl-3-((4-morpholinyl)methyl)pyrrolo-(1,2,3-de)-1,4-benzoxazin-6-yl)(1-naphthalenyl))methanone inhibits the reaction [3-(2-hydroxy-4-(1,1-dimethylheptyl)phenyl)-4-(3-hydroxypropyl)cyclohexanol binds to CNR2 protein] (PMID 22971837)
- CNR2 gene SNP affects the susceptibility to (3R)-((2,3-dihydro-5-methyl-3-((4-morpholinyl)methyl)pyrrolo-(1,2,3-de)-1,4-benzoxazin-6-yl)(1-naphthalenyl))methanone (PMID 20124950)
- Dronabinol analog inhibits the reaction [(3R)-((2,3-dihydro-5-methyl-3-((4-morpholinyl)methyl)pyrrolo-(1,2,3-de)-1,4-benzoxazin-6-yl)(1-naphthalenyl))methanone binds to CNR2 protein] (PMID 31891265)
- ridaifen-B inhibits the reaction [(3R)-((2,3-dihydro-5-methyl-3-((4-morpholinyl)methyl)pyrrolo-(1,2,3-de)-1,4-benzoxazin-6-yl)(1-naphthalenyl))methanone binds to and results in increased activity of CNR2 protein] (PMID 29906493)
- Acetylcysteine inhibits the reaction [(3R)-((2,3-dihydro-5-methyl-3-((4-morpholinyl)methyl)pyrrolo-(1,2,3-de)-1,4-benzoxazin-6-yl)(1-naphthalenyl))methanone results in increased expression of DDIT3 mRNA] (PMID 30502353)
- methyl-beta-cyclodextrin inhibits the reaction [(3R)-((2,3-dihydro-5-methyl-3-((4-morpholinyl)methyl)pyrrolo-(1,2,3-de)-1,4-benzoxazin-6-yl)(1-naphthalenyl))methanone results in increased expression of DDIT3 mRNA] (PMID 30502353)
- RTKI cpd inhibits the reaction [(3R)-((2,3-dihydro-5-methyl-3-((4-morpholinyl)methyl)pyrrolo-(1,2,3-de)-1,4-benzoxazin-6-yl)(1-naphthalenyl))methanone results in increased phosphorylation of EGFR protein] (PMID 20619260)
- (3R)-((2,3-dihydro-5-methyl-3-((4-morpholinyl)methyl)pyrrolo-(1,2,3-de)-1,4-benzoxazin-6-yl)(1-naphthalenyl))methanone inhibits the reaction [IL6 protein results in increased expression of ENO2 protein] (PMID 27324222)
- (3R)-((2,3-dihydro-5-methyl-3-((4-morpholinyl)methyl)pyrrolo-(1,2,3-de)-1,4-benzoxazin-6-yl)(1-naphthalenyl))methanone inhibits the reaction [IL1B protein results in increased expression of and results in increased activity of F3 protein] (PMID 27556861)
- (3R)-((2,3-dihydro-5-methyl-3-((4-morpholinyl)methyl)pyrrolo-(1,2,3-de)-1,4-benzoxazin-6-yl)(1-naphthalenyl))methanone inhibits the reaction [IL1B protein results in increased expression of F3 mRNA] (PMID 27556861)
- (3R)-((2,3-dihydro-5-methyl-3-((4-morpholinyl)methyl)pyrrolo-(1,2,3-de)-1,4-benzoxazin-6-yl)(1-naphthalenyl))methanone inhibits the reaction [IL1B protein results in increased abundance of N-palmitoylsphingosine] (PMID 27556861)
- (3R)-((2,3-dihydro-5-methyl-3-((4-morpholinyl)methyl)pyrrolo-(1,2,3-de)-1,4-benzoxazin-6-yl)(1-naphthalenyl))methanone inhibits the reaction [IL6 protein results in decreased phosphorylation of PRKAA1 protein] (PMID 27324222)
- (3R)-((2,3-dihydro-5-methyl-3-((4-morpholinyl)methyl)pyrrolo-(1,2,3-de)-1,4-benzoxazin-6-yl)(1-naphthalenyl))methanone inhibits the reaction [IL6 protein results in increased expression of TUBB3 protein] (PMID 27324222)
- JTE 907 inhibits the reaction [(3R)-((2,3-dihydro-5-methyl-3-((4-morpholinyl)methyl)pyrrolo-(1,2,3-de)-1,4-benzoxazin-6-yl)(1-naphthalenyl))methanone analog results in decreased expression of MMP2 protein] (PMID 31991773)
- (3R)-((2,3-dihydro-5-methyl-3-((4-morpholinyl)methyl)pyrrolo-(1,2,3-de)-1,4-benzoxazin-6-yl)(1-naphthalenyl))methanone binds to and results in increased activity of PPARA protein (PMID 17906680)
- JTE 907 inhibits the reaction [(3R)-((2,3-dihydro-5-methyl-3-((4-morpholinyl)methyl)pyrrolo-(1,2,3-de)-1,4-benzoxazin-6-yl)(1-naphthalenyl))methanone results in decreased expression of SDC1 protein] (PMID 27082728)
- (3R)-((2,3-dihydro-5-methyl-3-((4-morpholinyl)methyl)pyrrolo-(1,2,3-de)-1,4-benzoxazin-6-yl)(1-naphthalenyl))methanone results in decreased expression of and results in decreased secretion of VEGFA protein (PMID 15313899)

Effects on cell and tissue processes:
- (3R)-((2,3-dihydro-5-methyl-3-((4-morpholinyl)methyl)pyrrolo-(1,2,3-de)-1,4-benzoxazin-6-yl)(1-naphthalenyl))methanone results in increased apoptotic chromosome condensation, in Decidua, Fibroblasts, Cells, Cultured (PMID 30502353)
- (3R)-((2,3-dihydro-5-methyl-3-((4-morpholinyl)methyl)pyrrolo-(1,2,3-de)-1,4-benzoxazin-6-yl)(1-naphthalenyl))methanone results in increased apoptotic chromosome condensation, in Endometrium, Stromal Cells, Cell Line (PMID 30502353)
- (3R)-((2,3-dihydro-5-methyl-3-((4-morpholinyl)methyl)pyrrolo-(1,2,3-de)-1,4-benzoxazin-6-yl)(1-naphthalenyl))methanone results in increased apoptotic process, in Placenta, Cell Line, Tumor (PMID 28495606)
- (3R)-((2,3-dihydro-5-methyl-3-((4-morpholinyl)methyl)pyrrolo-(1,2,3-de)-1,4-benzoxazin-6-yl)(1-naphthalenyl))methanone results in increased apoptotic process, in Neurons, Cell Line, Tumor, Cell Nucleus (PMID 30776504)
- [(3R)-((2,3-dihydro-5-methyl-3-((4-morpholinyl)methyl)pyrrolo-(1,2,3-de)-1,4-benzoxazin-6-yl)(1-naphthalenyl))methanone binds to and results in increased activity of CNR2 protein] which results in decreased cAMP biosynthetic process, in CHO Cells (PMID 29906493)
- (3R)-((2,3-dihydro-5-methyl-3-((4-morpholinyl)methyl)pyrrolo-(1,2,3-de)-1,4-benzoxazin-6-yl)(1-naphthalenyl))methanone results in decreased cAMP biosynthetic process, in HEK293 Cells (PMID 27305347)
- ridaifen-B inhibits the reaction [[(3R)-((2,3-dihydro-5-methyl-3-((4-morpholinyl)methyl)pyrrolo-(1,2,3-de)-1,4-benzoxazin-6-yl)(1-naphthalenyl))methanone binds to and results in increased activity of CNR2 protein] which results in decreased cAMP biosynthetic process], in CHO Cells (PMID 29906493)
- (3R)-((2,3-dihydro-5-methyl-3-((4-morpholinyl)methyl)pyrrolo-(1,2,3-de)-1,4-benzoxazin-6-yl)(1-naphthalenyl))methanone inhibits the reaction [TGFB1 protein results in increased cell chemotaxis], in Prostate, Cells, Cultured, Fibroblasts (PMID 31991773)
- (3R)-((2,3-dihydro-5-methyl-3-((4-morpholinyl)methyl)pyrrolo-(1,2,3-de)-1,4-benzoxazin-6-yl)(1-naphthalenyl))methanone results in decreased cell chemotaxis, in Prostate, Tumor Cells, Cultured, Fibroblasts (PMID 31991773)
- [(3R)-((2,3-dihydro-5-methyl-3-((4-morpholinyl)methyl)pyrrolo-(1,2,3-de)-1,4-benzoxazin-6-yl)(1-naphthalenyl))methanone results in decreased cellular response to amyloid-beta] which results in decreased cell death, in Neurons, Cell Line, Tumor (PMID 31104297)
- (3R)-((2,3-dihydro-5-methyl-3-((4-morpholinyl)methyl)pyrrolo-(1,2,3-de)-1,4-benzoxazin-6-yl)(1-naphthalenyl))methanone results in decreased cell population proliferation, in Placenta, Cell Line, Tumor (PMID 28495606)
- (3R)-((2,3-dihydro-5-methyl-3-((4-morpholinyl)methyl)pyrrolo-(1,2,3-de)-1,4-benzoxazin-6-yl)(1-naphthalenyl))methanone results in decreased cell population proliferation, in Placenta, Trophoblasts, Cells, Cultured (PMID 28495606)
- (3R)-((2,3-dihydro-5-methyl-3-((4-morpholinyl)methyl)pyrrolo-(1,2,3-de)-1,4-benzoxazin-6-yl)(1-naphthalenyl))methanone affects cellular metabolic process, in Prostate, Tumor Cells, Cultured, Fibroblasts (PMID 31991773)
- (3R)-((2,3-dihydro-5-methyl-3-((4-morpholinyl)methyl)pyrrolo-(1,2,3-de)-1,4-benzoxazin-6-yl)(1-naphthalenyl))methanone affects cellular metabolic process, in Prostate, Cells, Cultured, Fibroblasts (PMID 31991773)
- (3R)-((2,3-dihydro-5-methyl-3-((4-morpholinyl)methyl)pyrrolo-(1,2,3-de)-1,4-benzoxazin-6-yl)(1-naphthalenyl))methanone results in decreased cellular metabolic process, in Neurons, Cell Line, Tumor (PMID 30776504)
- (3R)-((2,3-dihydro-5-methyl-3-((4-morpholinyl)methyl)pyrrolo-(1,2,3-de)-1,4-benzoxazin-6-yl)(1-naphthalenyl))methanone results in decreased cellular metabolic process, in Prostate, Cell Line, Tumor (PMID 27324222, 31991773)
- (3R)-((2,3-dihydro-5-methyl-3-((4-morpholinyl)methyl)pyrrolo-(1,2,3-de)-1,4-benzoxazin-6-yl)(1-naphthalenyl))methanone results in decreased cellular response to amyloid-beta, in Neurons, Cell Line, Tumor (PMID 31104297)
- (3R)-((2,3-dihydro-5-methyl-3-((4-morpholinyl)methyl)pyrrolo-(1,2,3-de)-1,4-benzoxazin-6-yl)(1-naphthalenyl))methanone results in increased chromosome condensation, in Neurons, Cell Line, Tumor, Cell Nucleus (PMID 30776504)
